SMARCA1: innate immunity interactions
Curated in InnateDB. Organism: Homo sapiens.

- EED interacts with SMARCA1 (physical association). anti bait coimmunoprecipitation, epithelial cell, prostate gland, PMID 24457600; affinity chromatography technology, PMID 24457600